# PR:Q09170

Organism: Schizosaccharomyces pombe
Source: iPTMnet
Note: the organism is that of the substrates

Substrates (phosphorylation sites) (1):
- cds1 (replication checkpoint kinase cds1): T11 (PRO); T328 (PRO); PMID 19357077
